Pathway figure: Integration of dopamine receptor signaling and glutamatergic neurotransmission by Fxr1
Paper: Are FXR Family Proteins Integrators of Dopamine Signaling and Glutamatergic Neurotransmission in Mental Illnesses?. Jivan Khlghatyan, et al. Front Synaptic Neurosci. 2018;10:22. PMC6066532, FIGURE 2
Candidate Homo sapiens genes, from OCR of the figure and alias matching: GRIA2, AKT1, AKT2, AKT3, GRIA1, FXR1, ARRB2

Caption: Integration of dopamine receptor D2-mediated signaling and glutamatergic neurotransmission by Fxr1. Fxr1 regulates trafficking of GluA1, GluA2, and synthesis of GluA2 subunits of AMPA receptors. Lithium and valproate regulate Fxr1 levels downstream of D2-βArr2-Akt-Gsk3β pathway. Lithium and valproate also regulate trafficking of GluA1, suggesting possible mechanistic involvement of Fxr1. Fxr1 regulates biogenesis of schizophrenia related Mir9, which, in turn, negatively regulates translation of D2 receptors.
